1,1-diphenyl-2-picrylhydrazyl
Homo sapiens, Comparative Toxicogenomics Database, MeSH C004931

Effects on cell and tissue processes:
- [[Ascorbic Acid binds to Free Radicals] which results in increased cellular oxidant detoxification] which results in decreased abundance of 1,1-diphenyl-2-picrylhydrazyl, in Cell Line, Tumor (PMID 31545954)
